Reactions recorded in HMDB (Homo sapiens)

7,14-dihydroxy-4-(hydroxymethyl)-6-methoxy-12-methyl-5-(3-methylbutanoyl)-10-oxo-2,9-dioxatricyclo[9.4.0.0³,⁸]pentadeca-1(11),3(8),4,6,12,14-hexaene-15-carboxylic acid = 2-({[7,14-dihydroxy-4-(hydroxymethyl)-6-methoxy-12-methyl-5-(3-methylbutanoyl)-10-oxo-2,9-dioxatricyclo[9.4.0.0³,⁸]pentadeca-1(11),3(8),4,6,12,14-hexaen-15-yl](hydroxy)methylidene}amino)acetic acid
7,14-dihydroxy-4-(hydroxymethyl)-6-methoxy-12-methyl-5-(3-methylbutanoyl)-10-oxo-2,9-dioxatricyclo[9.4.0.0³,⁸]pentadeca-1(11),3(8),4,6,12,14-hexaene-15-carboxylic acid = 14-[(6-carboxy-3,4,5-trihydroxyoxan-2-yl)oxy]-7-hydroxy-4-(hydroxymethyl)-6-methoxy-12-methyl-5-(3-methylbutanoyl)-10-oxo-2,9-dioxatricyclo[9.4.0.0³,⁸]pentadeca-1(11),3(8),4,6,12,14-hexaene-15-carboxylic acid
7,14-dihydroxy-4-(hydroxymethyl)-6-methoxy-12-methyl-5-(3-methylbutanoyl)-10-oxo-2,9-dioxatricyclo[9.4.0.0³,⁸]pentadeca-1(11),3(8),4,6,12,14-hexaene-15-carboxylic acid = 7-[(6-carboxy-3,4,5-trihydroxyoxan-2-yl)oxy]-14-hydroxy-4-(hydroxymethyl)-6-methoxy-12-methyl-5-(3-methylbutanoyl)-10-oxo-2,9-dioxatricyclo[9.4.0.0³,⁸]pentadeca-1(11),3(8),4,6,12,14-hexaene-15-carboxylic acid
7,14-dihydroxy-4-(hydroxymethyl)-6-methoxy-12-methyl-5-(3-methylbutanoyl)-10-oxo-2,9-dioxatricyclo[9.4.0.0³,⁸]pentadeca-1(11),3(8),4,6,12,14-hexaene-15-carboxylic acid = 6-[7,14-dihydroxy-4-(hydroxymethyl)-6-methoxy-12-methyl-5-(3-methylbutanoyl)-10-oxo-2,9-dioxatricyclo[9.4.0.0³,⁸]pentadeca-1(11),3(8),4,6,12,14-hexaene-15-carbonyloxy]-3,4,5-trihydroxyoxane-2-carboxylic acid
7,14-dihydroxy-4-(hydroxymethyl)-6-methoxy-12-methyl-5-(3-methylbutanoyl)-10-oxo-2,9-dioxatricyclo[9.4.0.0³,⁸]pentadeca-1(11),3(8),4,6,12,14-hexaene-15-carboxylic acid = 7,14-dihydroxy-6-methoxy-12-methyl-5-(3-methylbutanoyl)-10-oxo-4-[(sulfooxy)methyl]-2,9-dioxatricyclo[9.4.0.0³,⁸]pentadeca-1(11),3(8),4,6,12,14-hexaene-15-carboxylic acid
7,14-dihydroxy-4-(hydroxymethyl)-6-methoxy-12-methyl-5-(3-methylbutanoyl)-2,9-dioxatricyclo[9.4.0.0³,⁸]pentadeca-1(11),3(8),4,6,12,14-hexaen-10-one = 3,4,5-trihydroxy-6-{[7-hydroxy-4-(hydroxymethyl)-6-methoxy-12-methyl-5-(3-methylbutanoyl)-10-oxo-2,9-dioxatricyclo[9.4.0.0³,⁸]pentadeca-1(11),3(8),4,6,12,14-hexaen-14-yl]oxy}oxane-2-carboxylic acid
7,14-dihydroxy-4-(hydroxymethyl)-6-methoxy-12-methyl-5-(3-methylbutanoyl)-2,9-dioxatricyclo[9.4.0.0³,⁸]pentadeca-1(11),3(8),4,6,12,14-hexaen-10-one = 3,4,5-trihydroxy-6-{[14-hydroxy-4-(hydroxymethyl)-6-methoxy-12-methyl-5-(3-methylbutanoyl)-10-oxo-2,9-dioxatricyclo[9.4.0.0³,⁸]pentadeca-1(11),3(8),4,6,12,14-hexaen-7-yl]oxy}oxane-2-carboxylic acid
7,14-dihydroxy-4-(hydroxymethyl)-6-methoxy-12-methyl-5-(3-methylbutanoyl)-2,9-dioxatricyclo[9.4.0.0³,⁸]pentadeca-1(11),3(8),4,6,12,14-hexaen-10-one = {[7,14-dihydroxy-6-methoxy-12-methyl-5-(3-methylbutanoyl)-10-oxo-2,9-dioxatricyclo[9.4.0.0³,⁸]pentadeca-1(11),3(8),4,6,12,14-hexaen-4-yl]methoxy}sulfonic acid
7,14-dihydroxy-12-(hydroxymethyl)-6-methoxy-4-methyl-5-(3-methylbut-2-enoyl)-10-oxo-2,9-dioxatricyclo[9.4.0.0³,⁸]pentadeca-1(11),3(8),4,6,12,14-hexaene-15-carboxylic acid = 2-({[7,14-dihydroxy-12-(hydroxymethyl)-6-methoxy-4-methyl-5-(3-methylbut-2-enoyl)-10-oxo-2,9-dioxatricyclo[9.4.0.0³,⁸]pentadeca-1(11),3(8),4,6,12,14-hexaen-15-yl](hydroxy)methylidene}amino)acetic acid
7,14-dihydroxy-12-(hydroxymethyl)-6-methoxy-4-methyl-5-(3-methylbut-2-enoyl)-10-oxo-2,9-dioxatricyclo[9.4.0.0³,⁸]pentadeca-1(11),3(8),4,6,12,14-hexaene-15-carboxylic acid = 14-[(6-carboxy-3,4,5-trihydroxyoxan-2-yl)oxy]-7-hydroxy-12-(hydroxymethyl)-6-methoxy-4-methyl-5-(3-methylbut-2-enoyl)-10-oxo-2,9-dioxatricyclo[9.4.0.0³,⁸]pentadeca-1(11),3(8),4,6,12,14-hexaene-15-carboxylic acid
7,14-dihydroxy-12-(hydroxymethyl)-6-methoxy-4-methyl-5-(3-methylbut-2-enoyl)-10-oxo-2,9-dioxatricyclo[9.4.0.0³,⁸]pentadeca-1(11),3(8),4,6,12,14-hexaene-15-carboxylic acid = 7-[(6-carboxy-3,4,5-trihydroxyoxan-2-yl)oxy]-14-hydroxy-12-(hydroxymethyl)-6-methoxy-4-methyl-5-(3-methylbut-2-enoyl)-10-oxo-2,9-dioxatricyclo[9.4.0.0³,⁸]pentadeca-1(11),3(8),4,6,12,14-hexaene-15-carboxylic acid
7,14-dihydroxy-12-(hydroxymethyl)-6-methoxy-4-methyl-5-(3-methylbut-2-enoyl)-10-oxo-2,9-dioxatricyclo[9.4.0.0³,⁸]pentadeca-1(11),3(8),4,6,12,14-hexaene-15-carboxylic acid = 6-[7,14-dihydroxy-12-(hydroxymethyl)-6-methoxy-4-methyl-5-(3-methylbut-2-enoyl)-10-oxo-2,9-dioxatricyclo[9.4.0.0³,⁸]pentadeca-1(11),3(8),4,6,12,14-hexaene-15-carbonyloxy]-3,4,5-trihydroxyoxane-2-carboxylic acid
7,14-dihydroxy-12-(hydroxymethyl)-6-methoxy-4-methyl-5-(3-methylbut-2-enoyl)-10-oxo-2,9-dioxatricyclo[9.4.0.0³,⁸]pentadeca-1(11),3(8),4,6,12,14-hexaene-15-carboxylic acid = 7,14-dihydroxy-6-methoxy-4-methyl-5-(3-methylbut-2-enoyl)-10-oxo-12-[(sulfooxy)methyl]-2,9-dioxatricyclo[9.4.0.0³,⁸]pentadeca-1(11),3(8),4,6,12,14-hexaene-15-carboxylic acid
7,14-dihydroxy-12-(hydroxymethyl)-6-methoxy-4-methyl-5-(3-methylbutanoyl)-10-oxo-2,9-dioxatricyclo[9.4.0.0³,⁸]pentadeca-1(11),3(8),4,6,12,14-hexaene-15-carbaldehyde = 6-{[15-formyl-7-hydroxy-12-(hydroxymethyl)-6-methoxy-4-methyl-5-(3-methylbutanoyl)-10-oxo-2,9-dioxatricyclo[9.4.0.0³,⁸]pentadeca-1(11),3(8),4,6,12,14-hexaen-14-yl]oxy}-3,4,5-trihydroxyoxane-2-carboxylic acid
7,14-dihydroxy-12-(hydroxymethyl)-6-methoxy-4-methyl-5-(3-methylbutanoyl)-10-oxo-2,9-dioxatricyclo[9.4.0.0³,⁸]pentadeca-1(11),3(8),4,6,12,14-hexaene-15-carbaldehyde = 6-{[15-formyl-14-hydroxy-12-(hydroxymethyl)-6-methoxy-4-methyl-5-(3-methylbutanoyl)-10-oxo-2,9-dioxatricyclo[9.4.0.0³,⁸]pentadeca-1(11),3(8),4,6,12,14-hexaen-7-yl]oxy}-3,4,5-trihydroxyoxane-2-carboxylic acid
7,14-dihydroxy-12-(hydroxymethyl)-6-methoxy-4-methyl-5-(3-methylbutanoyl)-10-oxo-2,9-dioxatricyclo[9.4.0.0³,⁸]pentadeca-1(11),3(8),4,6,12,14-hexaene-15-carbaldehyde = {[15-formyl-7,14-dihydroxy-6-methoxy-4-methyl-5-(3-methylbutanoyl)-10-oxo-2,9-dioxatricyclo[9.4.0.0³,⁸]pentadeca-1(11),3(8),4,6,12,14-hexaen-12-yl]methoxy}sulfonic acid
7,14-dihydroxy-12-(hydroxymethyl)-6-methoxy-4-methyl-5-(3-methylbut-2-enoyl)-2,9-dioxatricyclo[9.4.0.0³,⁸]pentadeca-1(11),3(8),4,6,12,14-hexaen-10-one = 3,4,5-trihydroxy-6-{[7-hydroxy-12-(hydroxymethyl)-6-methoxy-4-methyl-5-(3-methylbut-2-enoyl)-10-oxo-2,9-dioxatricyclo[9.4.0.0³,⁸]pentadeca-1(11),3(8),4,6,12,14-hexaen-14-yl]oxy}oxane-2-carboxylic acid
7,14-dihydroxy-12-(hydroxymethyl)-6-methoxy-4-methyl-5-(3-methylbut-2-enoyl)-2,9-dioxatricyclo[9.4.0.0³,⁸]pentadeca-1(11),3(8),4,6,12,14-hexaen-10-one = 3,4,5-trihydroxy-6-{[14-hydroxy-12-(hydroxymethyl)-6-methoxy-4-methyl-5-(3-methylbut-2-enoyl)-10-oxo-2,9-dioxatricyclo[9.4.0.0³,⁸]pentadeca-1(11),3(8),4,6,12,14-hexaen-7-yl]oxy}oxane-2-carboxylic acid
7,14-dihydroxy-12-(hydroxymethyl)-6-methoxy-4-methyl-5-(3-methylbut-2-enoyl)-2,9-dioxatricyclo[9.4.0.0³,⁸]pentadeca-1(11),3(8),4,6,12,14-hexaen-10-one = {[7,14-dihydroxy-6-methoxy-4-methyl-5-(3-methylbut-2-enoyl)-10-oxo-2,9-dioxatricyclo[9.4.0.0³,⁸]pentadeca-1(11),3(8),4,6,12,14-hexaen-12-yl]methoxy}sulfonic acid
7,14-dihydroxy-12-(hydroxymethyl)-6-methoxy-4-methyl-5-(3-methylbutanoyl)-10-oxo-2,9-dioxatricyclo[9.4.0.0³,⁸]pentadeca-1(11),3(8),4,6,12,14-hexaene-15-carboxylic acid = 2-({[7,14-dihydroxy-12-(hydroxymethyl)-6-methoxy-4-methyl-5-(3-methylbutanoyl)-10-oxo-2,9-dioxatricyclo[9.4.0.0³,⁸]pentadeca-1(11),3(8),4,6,12,14-hexaen-15-yl](hydroxy)methylidene}amino)acetic acid
7,14-dihydroxy-12-(hydroxymethyl)-6-methoxy-4-methyl-5-(3-methylbutanoyl)-10-oxo-2,9-dioxatricyclo[9.4.0.0³,⁸]pentadeca-1(11),3(8),4,6,12,14-hexaene-15-carboxylic acid = 14-[(6-carboxy-3,4,5-trihydroxyoxan-2-yl)oxy]-7-hydroxy-12-(hydroxymethyl)-6-methoxy-4-methyl-5-(3-methylbutanoyl)-10-oxo-2,9-dioxatricyclo[9.4.0.0³,⁸]pentadeca-1(11),3(8),4,6,12,14-hexaene-15-carboxylic acid
7,14-dihydroxy-12-(hydroxymethyl)-6-methoxy-4-methyl-5-(3-methylbutanoyl)-10-oxo-2,9-dioxatricyclo[9.4.0.0³,⁸]pentadeca-1(11),3(8),4,6,12,14-hexaene-15-carboxylic acid = 7-[(6-carboxy-3,4,5-trihydroxyoxan-2-yl)oxy]-14-hydroxy-12-(hydroxymethyl)-6-methoxy-4-methyl-5-(3-methylbutanoyl)-10-oxo-2,9-dioxatricyclo[9.4.0.0³,⁸]pentadeca-1(11),3(8),4,6,12,14-hexaene-15-carboxylic acid
7,14-dihydroxy-12-(hydroxymethyl)-6-methoxy-4-methyl-5-(3-methylbutanoyl)-10-oxo-2,9-dioxatricyclo[9.4.0.0³,⁸]pentadeca-1(11),3(8),4,6,12,14-hexaene-15-carboxylic acid = 6-[7,14-dihydroxy-12-(hydroxymethyl)-6-methoxy-4-methyl-5-(3-methylbutanoyl)-10-oxo-2,9-dioxatricyclo[9.4.0.0³,⁸]pentadeca-1(11),3(8),4,6,12,14-hexaene-15-carbonyloxy]-3,4,5-trihydroxyoxane-2-carboxylic acid
7,14-dihydroxy-12-(hydroxymethyl)-6-methoxy-4-methyl-5-(3-methylbutanoyl)-10-oxo-2,9-dioxatricyclo[9.4.0.0³,⁸]pentadeca-1(11),3(8),4,6,12,14-hexaene-15-carboxylic acid = 7,14-dihydroxy-6-methoxy-4-methyl-5-(3-methylbutanoyl)-10-oxo-12-[(sulfooxy)methyl]-2,9-dioxatricyclo[9.4.0.0³,⁸]pentadeca-1(11),3(8),4,6,12,14-hexaene-15-carboxylic acid
7,14-dihydroxy-12-(hydroxymethyl)-6-methoxy-4-methyl-5-(3-methylbutanoyl)-2,9-dioxatricyclo[9.4.0.0³,⁸]pentadeca-1(11),3(8),4,6,12,14-hexaen-10-one = 3,4,5-trihydroxy-6-{[7-hydroxy-12-(hydroxymethyl)-6-methoxy-4-methyl-5-(3-methylbutanoyl)-10-oxo-2,9-dioxatricyclo[9.4.0.0³,⁸]pentadeca-1(11),3(8),4,6,12,14-hexaen-14-yl]oxy}oxane-2-carboxylic acid
7,14-dihydroxy-12-(hydroxymethyl)-6-methoxy-4-methyl-5-(3-methylbutanoyl)-2,9-dioxatricyclo[9.4.0.0³,⁸]pentadeca-1(11),3(8),4,6,12,14-hexaen-10-one = 3,4,5-trihydroxy-6-{[14-hydroxy-12-(hydroxymethyl)-6-methoxy-4-methyl-5-(3-methylbutanoyl)-10-oxo-2,9-dioxatricyclo[9.4.0.0³,⁸]pentadeca-1(11),3(8),4,6,12,14-hexaen-7-yl]oxy}oxane-2-carboxylic acid
7,14-dihydroxy-12-(hydroxymethyl)-6-methoxy-4-methyl-5-(3-methylbutanoyl)-2,9-dioxatricyclo[9.4.0.0³,⁸]pentadeca-1(11),3(8),4,6,12,14-hexaen-10-one = {[7,14-dihydroxy-6-methoxy-4-methyl-5-(3-methylbutanoyl)-10-oxo-2,9-dioxatricyclo[9.4.0.0³,⁸]pentadeca-1(11),3(8),4,6,12,14-hexaen-12-yl]methoxy}sulfonic acid
5-(3,3-dimethyloxirane-2-carbonyl)-7,14-dihydroxy-6-methoxy-4,12-dimethyl-10-oxo-2,9-dioxatricyclo[9.4.0.0³,⁸]pentadeca-1(11),3(8),4,6,12,14-hexaene-15-carboxylic acid = 2-({[5-(3,3-dimethyloxirane-2-carbonyl)-7,14-dihydroxy-6-methoxy-4,12-dimethyl-10-oxo-2,9-dioxatricyclo[9.4.0.0³,⁸]pentadeca-1(11),3(8),4,6,12,14-hexaen-15-yl](hydroxy)methylidene}amino)acetic acid
5-(3,3-dimethyloxirane-2-carbonyl)-7,14-dihydroxy-6-methoxy-4,12-dimethyl-10-oxo-2,9-dioxatricyclo[9.4.0.0³,⁸]pentadeca-1(11),3(8),4,6,12,14-hexaene-15-carboxylic acid = 14-[(6-carboxy-3,4,5-trihydroxyoxan-2-yl)oxy]-5-(3,3-dimethyloxirane-2-carbonyl)-7-hydroxy-6-methoxy-4,12-dimethyl-10-oxo-2,9-dioxatricyclo[9.4.0.0³,⁸]pentadeca-1(11),3(8),4,6,12,14-hexaene-15-carboxylic acid
5-(3,3-dimethyloxirane-2-carbonyl)-7,14-dihydroxy-6-methoxy-4,12-dimethyl-10-oxo-2,9-dioxatricyclo[9.4.0.0³,⁸]pentadeca-1(11),3(8),4,6,12,14-hexaene-15-carboxylic acid = 7-[(6-carboxy-3,4,5-trihydroxyoxan-2-yl)oxy]-5-(3,3-dimethyloxirane-2-carbonyl)-14-hydroxy-6-methoxy-4,12-dimethyl-10-oxo-2,9-dioxatricyclo[9.4.0.0³,⁸]pentadeca-1(11),3(8),4,6,12,14-hexaene-15-carboxylic acid
5-(3,3-dimethyloxirane-2-carbonyl)-7,14-dihydroxy-6-methoxy-4,12-dimethyl-10-oxo-2,9-dioxatricyclo[9.4.0.0³,⁸]pentadeca-1(11),3(8),4,6,12,14-hexaene-15-carboxylic acid = 6-[5-(3,3-dimethyloxirane-2-carbonyl)-7,14-dihydroxy-6-methoxy-4,12-dimethyl-10-oxo-2,9-dioxatricyclo[9.4.0.0³,⁸]pentadeca-1(11),3(8),4,6,12,14-hexaene-15-carbonyloxy]-3,4,5-trihydroxyoxane-2-carboxylic acid
5-(3,3-dimethyloxirane-2-carbonyl)-7,14-dihydroxy-6-methoxy-4,12-dimethyl-2,9-dioxatricyclo[9.4.0.0³,⁸]pentadeca-1(11),3(8),4,6,12,14-hexaen-10-one = 6-{[5-(3,3-dimethyloxirane-2-carbonyl)-7-hydroxy-6-methoxy-4,12-dimethyl-10-oxo-2,9-dioxatricyclo[9.4.0.0³,⁸]pentadeca-1(11),3(8),4,6,12,14-hexaen-14-yl]oxy}-3,4,5-trihydroxyoxane-2-carboxylic acid
5-(3,3-dimethyloxirane-2-carbonyl)-7,14-dihydroxy-6-methoxy-4,12-dimethyl-2,9-dioxatricyclo[9.4.0.0³,⁸]pentadeca-1(11),3(8),4,6,12,14-hexaen-10-one = 6-{[5-(3,3-dimethyloxirane-2-carbonyl)-14-hydroxy-6-methoxy-4,12-dimethyl-10-oxo-2,9-dioxatricyclo[9.4.0.0³,⁸]pentadeca-1(11),3(8),4,6,12,14-hexaen-7-yl]oxy}-3,4,5-trihydroxyoxane-2-carboxylic acid
13-chloro-5,14-dihydroxy-7,12-dimethyl-6-(3-methylbut-2-en-1-yl)-10-oxo-2,9-dioxatricyclo[9.4.0.0³,⁸]pentadeca-1(15),3(8),4,6,11,13-hexaene-15-carbaldehyde = 6-{[13-chloro-15-formyl-14-hydroxy-7,12-dimethyl-6-(3-methylbut-2-en-1-yl)-10-oxo-2,9-dioxatricyclo[9.4.0.0³,⁸]pentadeca-1(15),3(8),4,6,11,13-hexaen-5-yl]oxy}-3,4,5-trihydroxyoxane-2-carboxylic acid
13-chloro-5,14-dihydroxy-7,12-dimethyl-6-(3-methylbut-2-en-1-yl)-10-oxo-2,9-dioxatricyclo[9.4.0.0³,⁸]pentadeca-1(15),3(8),4,6,11,13-hexaene-15-carbaldehyde = 6-{[13-chloro-15-formyl-5-hydroxy-7,12-dimethyl-6-(3-methylbut-2-en-1-yl)-10-oxo-2,9-dioxatricyclo[9.4.0.0³,⁸]pentadeca-1(15),3(8),4,6,11,13-hexaen-14-yl]oxy}-3,4,5-trihydroxyoxane-2-carboxylic acid
13-chloro-5,14-dihydroxy-12,15-bis(hydroxymethyl)-7-methyl-6-(3-methylbut-2-en-1-yl)-2,9-dioxatricyclo[9.4.0.0³,⁸]pentadeca-1(11),3(8),4,6,12,14-hexaen-10-one = 6-{[13-chloro-14-hydroxy-12,15-bis(hydroxymethyl)-7-methyl-6-(3-methylbut-2-en-1-yl)-10-oxo-2,9-dioxatricyclo[9.4.0.0³,⁸]pentadeca-1(11),3(8),4,6,12,14-hexaen-5-yl]oxy}-3,4,5-trihydroxyoxane-2-carboxylic acid
13-chloro-5,14-dihydroxy-12,15-bis(hydroxymethyl)-7-methyl-6-(3-methylbut-2-en-1-yl)-2,9-dioxatricyclo[9.4.0.0³,⁸]pentadeca-1(11),3(8),4,6,12,14-hexaen-10-one = 6-{[13-chloro-5-hydroxy-12,15-bis(hydroxymethyl)-7-methyl-6-(3-methylbut-2-en-1-yl)-10-oxo-2,9-dioxatricyclo[9.4.0.0³,⁸]pentadeca-1(15),3(8),4,6,11,13-hexaen-14-yl]oxy}-3,4,5-trihydroxyoxane-2-carboxylic acid
13-chloro-5,14-dihydroxy-12,15-bis(hydroxymethyl)-7-methyl-6-(3-methylbut-2-en-1-yl)-2,9-dioxatricyclo[9.4.0.0³,⁸]pentadeca-1(11),3(8),4,6,12,14-hexaen-10-one = {[13-chloro-5,14-dihydroxy-15-(hydroxymethyl)-7-methyl-6-(3-methylbut-2-en-1-yl)-10-oxo-2,9-dioxatricyclo[9.4.0.0³,⁸]pentadeca-1(11),3(8),4,6,12,14-hexaen-12-yl]methoxy}sulfonic acid
13-chloro-5,14-dihydroxy-12,15-bis(hydroxymethyl)-7-methyl-6-(3-methylbut-2-en-1-yl)-2,9-dioxatricyclo[9.4.0.0³,⁸]pentadeca-1(11),3(8),4,6,12,14-hexaen-10-one = {[13-chloro-5,14-dihydroxy-12-(hydroxymethyl)-7-methyl-6-(3-methylbut-2-en-1-yl)-10-oxo-2,9-dioxatricyclo[9.4.0.0³,⁸]pentadeca-1(11),3(8),4,6,12,14-hexaen-15-yl]methoxy}sulfonic acid
13-chloro-5,14-dihydroxy-7,15-bis(hydroxymethyl)-12-methyl-6-(3-methylbut-2-en-1-yl)-2,9-dioxatricyclo[9.4.0.0³,⁸]pentadeca-1(11),3(8),4,6,12,14-hexaen-10-one = 6-{[13-chloro-14-hydroxy-7,15-bis(hydroxymethyl)-12-methyl-6-(3-methylbut-2-en-1-yl)-10-oxo-2,9-dioxatricyclo[9.4.0.0³,⁸]pentadeca-1(11),3(8),4,6,12,14-hexaen-5-yl]oxy}-3,4,5-trihydroxyoxane-2-carboxylic acid
13-chloro-5,14-dihydroxy-7,15-bis(hydroxymethyl)-12-methyl-6-(3-methylbut-2-en-1-yl)-2,9-dioxatricyclo[9.4.0.0³,⁸]pentadeca-1(11),3(8),4,6,12,14-hexaen-10-one = 6-{[13-chloro-5-hydroxy-7,15-bis(hydroxymethyl)-12-methyl-6-(3-methylbut-2-en-1-yl)-10-oxo-2,9-dioxatricyclo[9.4.0.0³,⁸]pentadeca-1(15),3(8),4,6,11,13-hexaen-14-yl]oxy}-3,4,5-trihydroxyoxane-2-carboxylic acid
13-chloro-5,14-dihydroxy-7,15-bis(hydroxymethyl)-12-methyl-6-(3-methylbut-2-en-1-yl)-2,9-dioxatricyclo[9.4.0.0³,⁸]pentadeca-1(11),3(8),4,6,12,14-hexaen-10-one = {[13-chloro-5,14-dihydroxy-15-(hydroxymethyl)-12-methyl-6-(3-methylbut-2-en-1-yl)-10-oxo-2,9-dioxatricyclo[9.4.0.0³,⁸]pentadeca-1(11),3(8),4,6,12,14-hexaen-7-yl]methoxy}sulfonic acid
13-chloro-5,14-dihydroxy-7,15-bis(hydroxymethyl)-12-methyl-6-(3-methylbut-2-en-1-yl)-2,9-dioxatricyclo[9.4.0.0³,⁸]pentadeca-1(11),3(8),4,6,12,14-hexaen-10-one = {[13-chloro-5,14-dihydroxy-7-(hydroxymethyl)-12-methyl-6-(3-methylbut-2-en-1-yl)-10-oxo-2,9-dioxatricyclo[9.4.0.0³,⁸]pentadeca-1(11),3(8),4,6,12,14-hexaen-15-yl]methoxy}sulfonic acid
13-chloro-5,14-dihydroxy-6-(4-hydroxy-3-methylbut-2-en-1-yl)-15-(hydroxymethyl)-7,12-dimethyl-2,9-dioxatricyclo[9.4.0.0³,⁸]pentadeca-1(11),3(8),4,6,12,14-hexaen-10-one = 6-{[13-chloro-14-hydroxy-6-(4-hydroxy-3-methylbut-2-en-1-yl)-15-(hydroxymethyl)-7,12-dimethyl-10-oxo-2,9-dioxatricyclo[9.4.0.0³,⁸]pentadeca-1(11),3(8),4,6,12,14-hexaen-5-yl]oxy}-3,4,5-trihydroxyoxane-2-carboxylic acid
13-chloro-5,14-dihydroxy-6-(4-hydroxy-3-methylbut-2-en-1-yl)-15-(hydroxymethyl)-7,12-dimethyl-2,9-dioxatricyclo[9.4.0.0³,⁸]pentadeca-1(11),3(8),4,6,12,14-hexaen-10-one = 6-{[13-chloro-5-hydroxy-6-(4-hydroxy-3-methylbut-2-en-1-yl)-15-(hydroxymethyl)-7,12-dimethyl-10-oxo-2,9-dioxatricyclo[9.4.0.0³,⁸]pentadeca-1(15),3(8),4,6,11,13-hexaen-14-yl]oxy}-3,4,5-trihydroxyoxane-2-carboxylic acid
13-chloro-5,14-dihydroxy-6-(4-hydroxy-3-methylbut-2-en-1-yl)-15-(hydroxymethyl)-7,12-dimethyl-2,9-dioxatricyclo[9.4.0.0³,⁸]pentadeca-1(11),3(8),4,6,12,14-hexaen-10-one = ({4-[13-chloro-5,14-dihydroxy-15-(hydroxymethyl)-7,12-dimethyl-10-oxo-2,9-dioxatricyclo[9.4.0.0³,⁸]pentadeca-1(11),3(8),4,6,12,14-hexaen-6-yl]-2-methylbut-2-en-1-yl}oxy)sulfonic acid
13-chloro-5,14-dihydroxy-6-(4-hydroxy-3-methylbut-2-en-1-yl)-15-(hydroxymethyl)-7,12-dimethyl-2,9-dioxatricyclo[9.4.0.0³,⁸]pentadeca-1(11),3(8),4,6,12,14-hexaen-10-one = {[13-chloro-5,14-dihydroxy-6-(4-hydroxy-3-methylbut-2-en-1-yl)-7,12-dimethyl-10-oxo-2,9-dioxatricyclo[9.4.0.0³,⁸]pentadeca-1(11),3(8),4,6,12,14-hexaen-15-yl]methoxy}sulfonic acid
13-chloro-5,14-dihydroxy-6-[(2E)-4-hydroxy-3-methylbut-2-en-1-yl]-15-(hydroxymethyl)-7,12-dimethyl-2,9-dioxatricyclo[9.4.0.0³,⁸]pentadeca-1(11),3(8),4,6,12,14-hexaen-10-one = 6-({13-chloro-14-hydroxy-6-[(2E)-4-hydroxy-3-methylbut-2-en-1-yl]-15-(hydroxymethyl)-7,12-dimethyl-10-oxo-2,9-dioxatricyclo[9.4.0.0³,⁸]pentadeca-1(11),3(8),4,6,12,14-hexaen-5-yl}oxy)-3,4,5-trihydroxyoxane-2-carboxylic acid
13-chloro-5,14-dihydroxy-6-[(2E)-4-hydroxy-3-methylbut-2-en-1-yl]-15-(hydroxymethyl)-7,12-dimethyl-2,9-dioxatricyclo[9.4.0.0³,⁸]pentadeca-1(11),3(8),4,6,12,14-hexaen-10-one = 6-({13-chloro-5-hydroxy-6-[(2E)-4-hydroxy-3-methylbut-2-en-1-yl]-15-(hydroxymethyl)-7,12-dimethyl-10-oxo-2,9-dioxatricyclo[9.4.0.0³,⁸]pentadeca-1(15),3(8),4,6,11,13-hexaen-14-yl}oxy)-3,4,5-trihydroxyoxane-2-carboxylic acid
13-chloro-5,14-dihydroxy-6-[(2E)-4-hydroxy-3-methylbut-2-en-1-yl]-15-(hydroxymethyl)-7,12-dimethyl-2,9-dioxatricyclo[9.4.0.0³,⁸]pentadeca-1(11),3(8),4,6,12,14-hexaen-10-one = {[(2E)-4-[13-chloro-5,14-dihydroxy-15-(hydroxymethyl)-7,12-dimethyl-10-oxo-2,9-dioxatricyclo[9.4.0.0³,⁸]pentadeca-1(11),3(8),4,6,12,14-hexaen-6-yl]-2-methylbut-2-en-1-yl]oxy}sulfonic acid
13-chloro-5,14-dihydroxy-6-[(2E)-4-hydroxy-3-methylbut-2-en-1-yl]-15-(hydroxymethyl)-7,12-dimethyl-2,9-dioxatricyclo[9.4.0.0³,⁸]pentadeca-1(11),3(8),4,6,12,14-hexaen-10-one = ({13-chloro-5,14-dihydroxy-6-[(2E)-4-hydroxy-3-methylbut-2-en-1-yl]-7,12-dimethyl-10-oxo-2,9-dioxatricyclo[9.4.0.0³,⁸]pentadeca-1(11),3(8),4,6,12,14-hexaen-15-yl}methoxy)sulfonic acid
13-chloro-6-[(3,3-dimethyloxiran-2-yl)methyl]-5,14-dihydroxy-15-(hydroxymethyl)-7,12-dimethyl-2,9-dioxatricyclo[9.4.0.0³,⁸]pentadeca-1(11),3(8),4,6,12,14-hexaen-10-one = 6-({13-chloro-6-[(3,3-dimethyloxiran-2-yl)methyl]-14-hydroxy-15-(hydroxymethyl)-7,12-dimethyl-10-oxo-2,9-dioxatricyclo[9.4.0.0³,⁸]pentadeca-1(11),3(8),4,6,12,14-hexaen-5-yl}oxy)-3,4,5-trihydroxyoxane-2-carboxylic acid
13-chloro-6-[(3,3-dimethyloxiran-2-yl)methyl]-5,14-dihydroxy-15-(hydroxymethyl)-7,12-dimethyl-2,9-dioxatricyclo[9.4.0.0³,⁸]pentadeca-1(11),3(8),4,6,12,14-hexaen-10-one = 6-({13-chloro-6-[(3,3-dimethyloxiran-2-yl)methyl]-5-hydroxy-15-(hydroxymethyl)-7,12-dimethyl-10-oxo-2,9-dioxatricyclo[9.4.0.0³,⁸]pentadeca-1(15),3(8),4,6,11,13-hexaen-14-yl}oxy)-3,4,5-trihydroxyoxane-2-carboxylic acid
13-chloro-6-[(3,3-dimethyloxiran-2-yl)methyl]-5,14-dihydroxy-15-(hydroxymethyl)-7,12-dimethyl-2,9-dioxatricyclo[9.4.0.0³,⁸]pentadeca-1(11),3(8),4,6,12,14-hexaen-10-one = ({13-chloro-6-[(3,3-dimethyloxiran-2-yl)methyl]-5,14-dihydroxy-7,12-dimethyl-10-oxo-2,9-dioxatricyclo[9.4.0.0³,⁸]pentadeca-1(11),3(8),4,6,12,14-hexaen-15-yl}methoxy)sulfonic acid
13-chloro-5,14-dihydroxy-12-(hydroxymethyl)-7-methyl-6-(3-methylbut-2-en-1-yl)-10-oxo-2,9-dioxatricyclo[9.4.0.0³,⁸]pentadeca-1(15),3(8),4,6,11,13-hexaene-15-carbaldehyde = 6-{[13-chloro-15-formyl-14-hydroxy-12-(hydroxymethyl)-7-methyl-6-(3-methylbut-2-en-1-yl)-10-oxo-2,9-dioxatricyclo[9.4.0.0³,⁸]pentadeca-1(15),3(8),4,6,11,13-hexaen-5-yl]oxy}-3,4,5-trihydroxyoxane-2-carboxylic acid
13-chloro-5,14-dihydroxy-12-(hydroxymethyl)-7-methyl-6-(3-methylbut-2-en-1-yl)-10-oxo-2,9-dioxatricyclo[9.4.0.0³,⁸]pentadeca-1(15),3(8),4,6,11,13-hexaene-15-carbaldehyde = 6-{[13-chloro-15-formyl-5-hydroxy-12-(hydroxymethyl)-7-methyl-6-(3-methylbut-2-en-1-yl)-10-oxo-2,9-dioxatricyclo[9.4.0.0³,⁸]pentadeca-1(15),3(8),4,6,11,13-hexaen-14-yl]oxy}-3,4,5-trihydroxyoxane-2-carboxylic acid
13-chloro-5,14-dihydroxy-12-(hydroxymethyl)-7-methyl-6-(3-methylbut-2-en-1-yl)-10-oxo-2,9-dioxatricyclo[9.4.0.0³,⁸]pentadeca-1(15),3(8),4,6,11,13-hexaene-15-carbaldehyde = {[13-chloro-15-formyl-5,14-dihydroxy-7-methyl-6-(3-methylbut-2-en-1-yl)-10-oxo-2,9-dioxatricyclo[9.4.0.0³,⁸]pentadeca-1(15),3(8),4,6,11,13-hexaen-12-yl]methoxy}sulfonic acid
13-chloro-5,14-dihydroxy-7-(hydroxymethyl)-12-methyl-6-(3-methylbut-2-en-1-yl)-10-oxo-2,9-dioxatricyclo[9.4.0.0³,⁸]pentadeca-1(15),3(8),4,6,11,13-hexaene-15-carbaldehyde = 6-{[13-chloro-15-formyl-14-hydroxy-7-(hydroxymethyl)-12-methyl-6-(3-methylbut-2-en-1-yl)-10-oxo-2,9-dioxatricyclo[9.4.0.0³,⁸]pentadeca-1(15),3(8),4,6,11,13-hexaen-5-yl]oxy}-3,4,5-trihydroxyoxane-2-carboxylic acid
13-chloro-5,14-dihydroxy-7-(hydroxymethyl)-12-methyl-6-(3-methylbut-2-en-1-yl)-10-oxo-2,9-dioxatricyclo[9.4.0.0³,⁸]pentadeca-1(15),3(8),4,6,11,13-hexaene-15-carbaldehyde = 6-{[13-chloro-15-formyl-5-hydroxy-7-(hydroxymethyl)-12-methyl-6-(3-methylbut-2-en-1-yl)-10-oxo-2,9-dioxatricyclo[9.4.0.0³,⁸]pentadeca-1(15),3(8),4,6,11,13-hexaen-14-yl]oxy}-3,4,5-trihydroxyoxane-2-carboxylic acid
13-chloro-5,14-dihydroxy-7-(hydroxymethyl)-12-methyl-6-(3-methylbut-2-en-1-yl)-10-oxo-2,9-dioxatricyclo[9.4.0.0³,⁸]pentadeca-1(15),3(8),4,6,11,13-hexaene-15-carbaldehyde = {[13-chloro-15-formyl-5,14-dihydroxy-12-methyl-6-(3-methylbut-2-en-1-yl)-10-oxo-2,9-dioxatricyclo[9.4.0.0³,⁸]pentadeca-1(15),3(8),4,6,11,13-hexaen-7-yl]methoxy}sulfonic acid